4 reactions in ModelSEED biochemistry, ordered through shared intermediates.

1. rxn45856 | unnamed reaction | H2O + p-Cresol + 2 Oxidized-Azurins <=> 2 H+ + 4-Hydroxy-benzylalcohol + 2 Reduced-Azurins
2. rxn47429 | unnamed reaction | 4-Hydroxy-benzylalcohol + 2 Oxidized-Azurins <=> 2 H+ + p-Hydroxybenzaldehyde + 2 Reduced-Azurins
3. rxn00958 | 4-Hydroxybenzaldehyde:NADP+ oxidoreductase | H2O + NADP + p-Hydroxybenzaldehyde => NADPH + 2 H+ + 4-Hydroxybenzoate | EC 1.2.1.7; dG'0 -8.4 +/- 0.4 kcal/mol (eQuilibrator)
4. rxn00962 | 4-hydroxybenzoate,NADPH:oxygen oxidoreductase (3-hydroxylating) | NADPH + O2 + H+ + 4-Hydroxybenzoate => H2O + NADP + Protocatechuate | EC 1.14.13.2, 1.14.13.33

These steps belong to the MetaCyc pathway 4-methylphenol degradation to protocatechuate.
Classes: Toluene Degradation; Aromatic Compound Degradation; Degradation/Utilization/Assimilation
Contained in: toluene degradation III (aerobic) (via p-cresol); superpathway of aerobic toluene degradation